MNXR166917: reaction in the MetaNetX namespace

Reaction: a 3-oxo-fatty acyl-CoA (MNXM1105944) + NADPH (MNXM738702) = NADP(+) (MNXM5) + a 3-hydroxy-fatty acyl-CoA (MNXM727171)
Not balanced or not checked.
Compounds:
- a 3-oxo-fatty acyl-CoA (MNXM1105944; chebi:57347), C24H33N7O18P3S*, charge -4, SMILES [*]C(=O)CC(=O)SCCNC(=O)CCNC(=O)[C@H](O)C(C)(C)COP(=O)([O-])OP(=O)([O-])OC[C@H]1O[C@@H](N2C=NC3=C2N=CN=C3N)[C@H](O)[C@@H]1OP(=O)([O-])[O-]
- NADPH (MNXM738702; chebi:57783), C21H26N7O17P3, charge -4, SMILES NC(=O)C1=CN([C@@H]2O[C@H](COP(=O)([O-])OP(=O)([O-])OC[C@H]3O[C@@H](N4C=NC5=C4N=CN=C5N)[C@H](OP(=O)([O-])[O-])[C@@H]3O)[C@@H](O)[C@H]2O)C=CC1
- NADP(+) (MNXM5; chebi:58349), C21H25N7O17P3, charge -3, SMILES NC(=O)C1=CC=C[N+]([C@@H]2O[C@H](COP(=O)([O-])OP(=O)([O-])OC[C@H]3O[C@@H](N4C=NC5=C4N=CN=C5N)[C@H](OP(=O)([O-])[O-])[C@@H]3O)[C@@H](O)[C@H]2O)=C1
- a 3-hydroxy-fatty acyl-CoA (MNXM727171; chebi:65102), C24H35N7O18P3S*, charge -4, SMILES [*]C(O)CC(=O)SCCNC(=O)CCNC(=O)[C@H](O)C(C)(C)COP(=O)([O-])OP(=O)([O-])OC[C@H]1O[C@@H](N2C=NC3=C2N=CN=C3N)[C@H](O)[C@@H]1OP(=O)([O-])[O-]

The same reaction in each source database:
- Rhea 33759: a 3-oxo-fatty acyl-CoA + NADPH + H(+) = a 3-hydroxy-fatty acyl-CoA + NADP(+)
